Regulon: IlvY regulon
Species: Shewanella woodyi ATCC 51908
Database: RegPrecise 3
Biological process: Branched-chain amino acid biosynthesis
Effector: Acetohydroxybutyrate; 2-Acetolactate
Regulator family: LysR
Regulator locus tag: Swoo_0440
Regulog: IlvY - Shewanellaceae
Regulator type: Transcription factor
Regulation mode: activator (repressor)
Size: 2 genes in 2 operons
Method: comparative genomics reconstruction; positions are relative to the first gene's start codon

Regulated operons:
- ilvC. Sites: GTTGCAATAATTGCAAT at -139 (score 5.2); ATATCATTTTAAGCAAT at -108 (score 4.9). Genes: ilvC (Swoo_0441): Ketol-acid reductoisomerase (EC 1.1.1.86).
- ilvY. Sites: ATTGCTTAAAATGATAT at -87 (score 4.9); ATTGCAATTATTGCAAC at -56 (score 5.2). Genes: ilvY (Swoo_0440): HTH-type transcriptional regulator IlvY.
